A biochemical reaction

Equation:
Stizolobate + NADPH + H+ <=> 4-(L-Alanin-3-yl)-2-hydroxy-cis,cis-muconate 6-semialdehyde + NADP+

Compounds:
NADPH (C00005, C21H30N7O17P3)
NADP+ (C00006, C21H29N7O17P3)
H+ (C00080, H)
4-(L-Alanin-3-yl)-2-hydroxy-cis,cis-muconate 6-semialdehyde (C04796, C9H11NO6)
Stizolobate (C06047, C9H9NO6)

Substrate-product pairs:
NADPH / NADP+ (RC00001)
4-(L-Alanin-3-yl)-2-hydroxy-cis,cis-muconate 6-semialdehyde / Stizolobate (RC00259)

Pathways:
Tyrosine metabolism (map00350)

Name of this reaction: 3,4-dihydroxy-L-phenylalanine:oxygen 4,5-oxidoreductase (recyclizing)
KEGG reaction R04599

Enzymes:
stizolobate synthase (EC 1.13.11.29)

Comment:
possibly two-step reaction
following after R02075
